# Cycleanine
KEGG compound C17387

[Properties]
  Formula: C38H42N2O6
  Exact mass: 622.3043
  Mol weight: 622.75

[Cross-references]
  CAS: 518-94-5
  PubChem: 96023740
  ChEBI: 81051
  KNApSAcK: C00025604
  NIKKAJI: J18.010F
